Automatic matches of the figure's words to Homo sapiens gene names (unchecked): APOC3, ANGPTL3, LPA, CRP, PCSK9, LDLR, HMGCR, MTTP, STAT3

Caption: Hepatic regulation of lipoprotein metabolism and inflammation in the pathogenesis of ASCVD. The liver integrates multiple metabolic and inflammatory pathways that drive the development and progression of ASCVD. Left panel: Hepatic synthesis and secretion of VLDL are initiated by ApoB and MTTP, forming nascent VLDL particles that are secreted into the circulation. Circulating VLDL is hydrolyzed by LPL, a process inhibited by ApoC3 and ANGPTL3, to generate IDL and LDL. Hepatic LDLR mediates LDL uptake and recycling, while proprotein PCSK9 promotes LDLR degradation, elevating plasma LDL-C. Middle panel: The liver exclusively synthesizes Apo(a) and assembles Lp(a), a highly atherogenic and proinflammatory lipoprotein particle that contributes to monocyte recruitment, foam cell formation, and atherosclerotic plaque development. Right panel: Inflammatory cytokines, such as IL-1β and IL-6, activate hepatocyte gp130/IL-6 receptor (IL-6R) complexes, triggering the JAK/STAT3 signaling axis and transcription of CRP. Hepatocyte-derived CRP, along with complement and coagulation factors, amplifies vascular inflammation and endothelial dysfunction, forming the inflammation–thrombosis axis. Collectively, these processes establish the liver as a central hub that couples lipid metabolism with systemic inflammation, amplifying residual cardiovascular risk in ASCVD
Paper: Hepatic targeting in ASCVD: integrating lipid lowering and inflammation modulation from statins to gene editing. Qianqian Xiao, et al. J Transl Med. 2026;24(NA). PMC12924307, F2
Pathway figure: Hepatic regulation of lipoprotein metabolism and inflammation in the pathogenesis of ASCVD
